EC 1.13.11.56: 1,2-dihydroxynaphthalene dioxygenase

Reaction catalysed:
- naphthalene-1,2-diol + O2 = 2-hydroxychromene-2-carboxylate + H(+)
Other names: 1,2-DHN dioxygenase; 1,2-dihydroxynaphthalene oxygenase; DHNDO
Comments:
- This enzyme is involved in naphthalene degradation.
Class: Oxidoreductases (EC 1.-.-.-) > Acting on single donors with incorporation of molecular oxygen (oxygenases). The oxygen incorporated need not be derived from O2 (EC 1.13.-.-) > With incorporation of two atoms of oxygen (EC 1.13.11.-)
Rhea reactions: naphthalene-1,2-diol + O2 = 2-hydroxychromene-2-carboxylate + H(+) (RHEA:27310)
Cofactors recorded on its proteins: Fe(2+) (5)
Pathways recorded on its proteins:
- Aromatic compound metabolism; naphthalene degradation (5)

Swiss-Prot proteins (5 in 4 organisms):
- Pseudomonas aeruginosa: nahC (P0A107)
- Pseudomonas putida (Arthrobacter siderocapsulatus): nahC (P11861), nahC (P0A109)
- Pseudomonas sp. (strain C18): doxG (P0A108)
- Sphingobium xenophagum: nsaC (P74836)
